Target: L1RE1
Organism: Homo sapiens
Identifier: Q9UN81
Protein name: LINE-1 retrotransposable element ORF1 protein

Regulation collected from pathway and interaction resources:
- Binding partners, no direction known: L1RE1 [DIP, HINT, IntAct; PMID 19139409, 21822284, 29565245]

Intercellular roles and location: intracellular